A mathematical model


Species
- R1: initial 1
- R1R1: initial 1
- R2: initial 1
- R1R2: initial 1
- R3: initial 1
- R1R3: initial 1
- R2R3: initial 1
- R1R2_off: initial 1
- R2R3_off: initial 1
- R2R2_off: initial 1
- AKT: initial 1
- pAKT: initial 1
- cRAF: initial 1
- pcRAF: initial 1
- MEK: initial 1
- pMEK: initial 1
- ppMEK: initial 1
- ERK: initial 1
- pERK: initial 1
- ppERK: initial 1
- S6K: initial 1
- ppS6K: initial 1
- ligand: initial 1
- drug: initial 1

Reactions
1. R1R1dimerizationNISS: 2 R1 => R1R1
   modifier: ligand (raises the rate)
   rate = build_R1R1 * 1 / (1 + drug_R1R1) * R1 * R1 * ligand * cytoplasm
2. R1R1decay: R1R1 => 2 R1
   rate = decay_R1R1 * R1R1 * cytoplasm
3. R1R2dimerizationNISS: R1 + R2 => R1R2
   modifier: ligand (raises the rate)
   rate = build_R1R2 * 1 / (1 + drug_R1R2) * R1 * R2 * ligand * cytoplasm
4. R1R2decay: R1R2 => R1 + R2
   rate = decay_R1R2 * R1R2 * cytoplasm
5. R1R3dimerizationNISS: R1 + R3 => R1R3
   modifier: ligand (raises the rate)
   rate = build_R1R3 * 1 / (1 + drug_R1R3) * R1 * R3 * ligand * cytoplasm
6. R1R3decay: R1R3 => R1 + R3
   rate = decay_R1R3 * R1R3 * cytoplasm
7. R2R3dimerizationNISS: R2 + R3 => R2R3
   modifier: ligand (raises the rate)
   rate = build_R2R3 * 1 / (1 + drug_R2R3) * R2 * R3 * ligand * cytoplasm
8. R2R3decay: R2R3 => R2 + R3
   rate = decay_R2R3 * R2R3 * cytoplasm
9. R1R2dimerizationbydrugNISS: R1 + R2 => R1R2_off
   modifier: drug (raises the rate)
   rate = build_R1R2off * R1 * R2 * drug * cytoplasm
10. R1R2offdecay: R1R2_off => R1 + R2
   rate = decay_R1R2off * R1R2_off * cytoplasm
11. R2R3dimerizationbydrugNISS: R2 + R3 => R2R3_off
   modifier: drug (raises the rate)
   rate = build_R2R3off * R2 * R3 * drug * cytoplasm
12. R2R3_offdecay: R2R3_off => R2 + R3
   rate = decay_R2R3off * R2R3_off * cytoplasm
13. R2R2dimerizationbydrugNISS: 2 R2 => R2R2_off
   modifier: drug (raises the rate)
   rate = build_R2R2off * R2 * R2 * drug * cytoplasm
14. R2R2_offdecay: R2R2_off => 2 R2
   rate = decay_R2R2off * R2R2_off * cytoplasm
15. R1R1degradationNISS: R1R1 => (nothing)
   rate = degrade_R1R1 * R1R1 * cytoplasm
16. R1R2degradationNISS: R1R2 => (nothing)
   rate = degrade_R1R2 * R1R2 * cytoplasm
17. R1R3degradationNISS: R1R3 => (nothing)
   rate = degrade_R1R3 * R1R3 * cytoplasm
18. R2R3degradationNISS: R2R3 => (nothing)
   rate = degrade_R2R3 * R2R3 * cytoplasm
19. R3degradationbylumNISS: R3 => (nothing)
   modifier: drug (raises the rate)
   rate = degrade_R3_lumretuzumab * R3 * drug * cytoplasm
20. AKTtopAKTbyR1R1NISS: AKT => pAKT
   modifier: R1R1 (raises the rate)
   rate = phospho_AKT_R1R1 * AKT * R1R1 * cytoplasm
21. AKTtopAKTbyR1R2NISS: AKT => pAKT
   modifier: R1R2 (raises the rate)
   rate = phospho_AKT_R1R2 * AKT * R1R2 * cytoplasm
22. AKTtopAKTbyR1R3NISS: AKT => pAKT
   modifier: R1R3 (raises the rate)
   rate = phospho_AKT_R1R3 * AKT * R1R3 * cytoplasm
23. AKTtopAKTbyR2R3NISS: AKT => pAKT
   modifier: R2R3 (raises the rate)
   rate = phospho_AKT_R2R3 * AKT * R2R3 * cytoplasm
24. basalAKTtopAKT: AKT => pAKT
   rate = phospho_AKT_basal * AKT * cytoplasm
25. pAKTtoAKT: pAKT => AKT
   rate = dephospho_pAKT * pAKT * mutation * cytoplasm
26. cRAFactivationbyR1R1NISS: cRAF => pcRAF
   modifier: R1R1 (raises the rate)
   rate = phospho_cRAF_R1R1 * 1 / (1 + drug_cRAF_R1R1) * cRAF * R1R1 * cytoplasm
27. cRAFactivationbyR1R2NISS: cRAF => pcRAF
   modifier: R1R2 (raises the rate)
   rate = phospho_cRAF_R1R2 * 1 / (1 + drug_cRAF_R1R2) * cRAF * R1R2 * cytoplasm
28. cRAFactivationbyR1R3NISS: cRAF => pcRAF
   modifier: R1R3 (raises the rate)
   rate = phospho_cRAF_R1R3 * 1 / (1 + drug_cRAF_R1R3) * cRAF * R1R3 * cytoplasm
29. cRAFactivationbyR2R3NISS: cRAF => pcRAF
   modifier: R2R3 (raises the rate)
   rate = phospho_cRAF_R2R3 * 1 / (1 + drug_cRAF_R2R3) * cRAF * R2R3 * cytoplasm
30. basalcRAFactivation: cRAF => pcRAF
   rate = phospho_cRAF_basal * cRAF * cytoplasm
31. cRAFinactivation: pcRAF => cRAF
   rate = pcRAF * deact_cRAF * cytoplasm
32. MEKtopMEK: MEK => pMEK
   modifier: pcRAF (raises the rate)
   rate = phospho_MEK * MEK * pcRAF * cytoplasm
33. pMEKtoppMEK: pMEK => ppMEK
   modifier: pcRAF (raises the rate)
   rate = phospho_MEK * pMEK * pcRAF * cytoplasm
34. basalMEKtopMEK: MEK => pMEK
   rate = phospho_MEK_basal * MEK * cytoplasm
35. basalpMEKtoppMEK: pMEK => ppMEK
   rate = phospho_MEK_basal * pMEK * cytoplasm
36. ppMEKtopMEK: ppMEK => pMEK
   rate = dephospho_pMEK * ppMEK * cytoplasm
37. pMEKtoMEK: pMEK => MEK
   rate = dephospho_pMEK * pMEK * cytoplasm
38. ERKtopERK: ERK => pERK
   modifier: ppMEK (raises the rate)
   rate = phospho_ERK * ERK * ppMEK * cytoplasm
39. pERKtoppERK: pERK => ppERK
   modifier: ppMEK (raises the rate)
   rate = phospho_ERK * pERK * ppMEK * cytoplasm
40. ppERKtopERK: ppERK => pERK
   rate = dephospho_pERK * ppERK * cytoplasm
41. pERKtoERK: pERK => ERK
   rate = dephospho_pERK * pERK * cytoplasm
42. S6KtoppS6KbypAKT: S6K => ppS6K
   modifier: pAKT (raises the rate)
   rate = phospho_S6K_AKT * S6K * pAKT * cytoplasm
43. S6KtoppS6KbyppERK: S6K => ppS6K
   modifier: ppERK (raises the rate)
   rate = phospho_S6K_ERK * S6K * ppERK * cytoplasm
44. ppS6KtoS6K: ppS6K => S6K
   rate = dephospho_S6K * ppS6K * cytoplasm
45. ligandinductionNISS: (nothing) => ligand
   rate = 0 * cytoplasm
46. drugadditionNISS: (nothing) => drug
   rate = 0 * cytoplasm

Parameters
build_R1R1 = 0.1; drug_R1R1 = 0.119149; decay_R1R1 = 0.138298; build_R1R2 = 0.157447; drug_R1R2 = 0.176596; decay_R1R2 = 0.195745; build_R1R3 = 0.214894; drug_R1R3 = 0.234043; decay_R1R3 = 0.253191; build_R2R3 = 0.27234; drug_R2R3 = 0.291489; decay_R2R3 = 0.310638
build_R1R2off = 0.329787; decay_R1R2off = 0.348936; build_R2R3off = 0.368085; decay_R2R3off = 0.387234; build_R2R2off = 0.406383; decay_R2R2off = 0.425532; degrade_R1R1 = 0.444681; degrade_R1R2 = 0.46383; degrade_R1R3 = 0.482979; degrade_R2R3 = 0.502128; degrade_R3_lumretuzumab = 0.521277; phospho_AKT_R1R1 = 0.540426
phospho_AKT_R1R2 = 0.559574; phospho_AKT_R1R3 = 0.578723; phospho_AKT_R2R3 = 0.597872; phospho_AKT_basal = 0.617021; dephospho_pAKT = 0.63617; mutation = 0.655319; phospho_cRAF_R1R1 = 0.674468; drug_cRAF_R1R1 = 0.693617; phospho_cRAF_R1R2 = 0.712766; drug_cRAF_R1R2 = 0.731915; phospho_cRAF_R1R3 = 0.751064; drug_cRAF_R1R3 = 0.770213
phospho_cRAF_R2R3 = 0.789362; drug_cRAF_R2R3 = 0.808511; phospho_cRAF_basal = 0.82766; deact_cRAF = 0.846809; phospho_MEK = 0.865957; phospho_MEK_basal = 0.885106; dephospho_pMEK = 0.904255; phospho_ERK = 0.923404; dephospho_pERK = 0.942553; phospho_S6K_AKT = 0.961702; phospho_S6K_ERK = 0.980851; dephospho_S6K = 1

Initial assignments
- pAKT = AKT * Kd_pAKT_basal * dephospho_pAKT / (dephospho_pAKT * mutation)
- pcRAF = cRAF * Kd_pcRAF_basal * deact_cRAF / deact_cRAF
- pMEK = MEK * (cRAF * Kd_pcRAF_basal * deact_cRAF * phospho_MEK + deact_cRAF * phospho_MEK_basal) / (deact_cRAF * dephospho_pMEK)
- ppMEK = MEK * (cRAF * Kd_pcRAF_basal * deact_cRAF * phospho_MEK + deact_cRAF * phospho_MEK_basal)^2 / (deact_cRAF^2 * dephospho_pMEK^2)
- pERK = ERK * phospho_ERK * MEK * (cRAF * Kd_pcRAF_basal * deact_cRAF * phospho_MEK + deact_cRAF * phospho_MEK_basal)^2 / (deact_cRAF^2 * dephospho_pMEK^2) / dephospho_pERK
- ppERK = ERK * phospho_ERK * MEK * (cRAF * Kd_pcRAF_basal * deact_cRAF * phospho_MEK + deact_cRAF * phospho_MEK_basal)^2 / (deact_cRAF^2 * dephospho_pMEK^2) / dephospho_pERK * phospho_ERK * MEK * (cRAF * Kd_pcRAF_basal * deact_cRAF * phospho_MEK + deact_cRAF * phospho_MEK_basal)^2 / (deact_cRAF^2 * dephospho_pMEK^2) / dephospho_pERK
- ppS6K = (phospho_S6K_AKT * S6K * AKT * Kd_pAKT_basal * dephospho_pAKT / (dephospho_pAKT * mutation) + phospho_S6K_ERK * S6K * ERK * phospho_ERK * MEK * (cRAF * Kd_pcRAF_basal * deact_cRAF * phospho_MEK + deact_cRAF * phospho_MEK_basal)^2 / (deact_cRAF^2 * dephospho_pMEK^2) / dephospho_pERK * phospho_ERK * MEK * (cRAF * Kd_pcRAF_basal * deact_cRAF * phospho_MEK + deact_cRAF * phospho_MEK_basal)^2 / (deact_cRAF^2 * dephospho_pMEK^2) / dephospho_pERK) / dephospho_S6K
- decay_R1R2 = build_R1R2 / Kd_R1R2
- decay_R1R3 = build_R1R3 / Kd_R1R3
- decay_R2R3 = build_R2R3 / Kd_R2R3
- build_R1R2off = Kd_R1R2off * decay_R1R2off
- build_R2R3off = Kd_R2R3off * decay_R2R3off
- build_R2R2off = Kd_R2R2off * decay_R2R2off
- phospho_AKT_R1R1 = Kd_pAKT_R1R1 * dephospho_pAKT
- phospho_AKT_R1R2 = Kd_pAKT_R1R2 * dephospho_pAKT
- phospho_AKT_R1R3 = Kd_pAKT_R1R3 * dephospho_pAKT
- phospho_AKT_R2R3 = Kd_pAKT_R2R3 * dephospho_pAKT
- phospho_AKT_basal = Kd_pAKT_basal * dephospho_pAKT
- phospho_cRAF_R1R1 = degrade_R1R1 * ActRatio_pcRAF_R1R1 * deact_cRAF
- phospho_cRAF_R1R2 = Kd_pcRAF_R1R2 * deact_cRAF
- phospho_cRAF_R1R3 = Kd_pcRAF_R1R3 * deact_cRAF
- phospho_cRAF_R2R3 = Kd_pcRAF_R2R3 * deact_cRAF
- phospho_cRAF_basal = Kd_pcRAF_basal * deact_cRAF

Events
- : when time >= 60, set ligand = 1
- : when time >= 0, set drug = 1

This is Kemmer2022 - Disentangling ERBB Signaling in Breast Cancer Subtypes – a Model-Based Analysis (BioModels MODEL2205030001).



This is a dynamic pathway model capturing ERBB receptor signaling as well as downstream MAPK and PI3K signaling pathways. The effect of different growth factors and drugs on the formation of active receptor dimers is explicitly included. The model was established and calibrated on time-resolved data of the luminal breast cancer cell lines MCF7 and T47D across an array of four ligands and five drugs. For the description of the full modeling project including condition-specific parameters, observables, measurement data and experimental conditions the model is provided in PEtab format in addition to the classical SBML version.